EC 5.3.1.23: S-methyl-5-thioribose-1-phosphate isomerase (BRENDA)
Reaction: S-methyl-5-thio-alpha-D-ribose 1-phosphate = S-methyl-5-thio-D-ribulose 1-phosphate
Class: Isomerases > Intramolecular oxidoreductases > Interconverting aldoses and ketoses, and related compounds
Synonyms: Isomerase, methylthioribose 1-phosphate, 1-PMTR isomerase, 5-methylthioribose-1-phosphate isomerase, 5-methylthio-5-deoxy-D-ribose-1-phosphate ketol-isomerase, Ypr118w, methylthioribose-1-phosphate isomerase, 5'-methylthioribose-1-phosphate isomerase, MRI1, Mri1p, Meu1p, Ypr118wp, 5-methylthioribose 1-phosphate isomerase, M1Pi, MRDI, mtnA, MTR-1-P, MTR-1-P isomerase, PH0702, PhM1Pi, Bs-M1Pi
BRENDA pathways: methionine metabolism
KEGG pathways: Cysteine and methionine metabolism
MetaCyc pathways: 5'-deoxyadenosine degradation I; 5'-deoxyadenosine degradation II; S-methyl-5-thio-alpha-D-ribose 1-phosphate degradation I; S-methyl-5-thio-alpha-D-ribose 1-phosphate degradation II; S-methyl-5-thio-alpha-D-ribose 1-phosphate degradation III

Protein:
- Rattus norvegicus, Klebsiella pneumoniae, Homo sapiens, Bacillus subtilis, Saccharomyces cerevisiae, Saccharomyces cerevisiae K901 [Trackman 1983, Furfine 1988, Ghoda 1984, Tamura 2005, Bumann 2004, Pirkov 2008, Kabuyama 2009, Templeton 2013, Mary 2012, Ikeda 2018]
- MRI1 (Q9BV20); Homo sapiens [Templeton 2013]
- mtnA (O31662); Bacillus subtilis, Bacillus subtilis 168 [Tamura 2008a, Saito 2007, Tamura 2008b]
- PH0702 (O58433); Pyrococcus horikoshii, Pyrococcus horikoshii DSM 12428 [Gogoi 2016, Gogoi 2019]

Reaction and mechanism:
- S-methyl-5-thio-alpha-D-ribose 1-phosphate = S-methyl-5-thio-D-ribulose 1-phosphate (catalytic reaction mechanism, structure-function relationship, overview. Proposed reaction mechanism of M1Pi proceeds via a cis-phosphoenolate intermediate and through the following steps: (1) transfer of proton from Asp247 to the O4 atom of MTR-1-P, (2) proton abstraction from C2 atom of the substrate by the thiolate anion of Cys167 as well as cleavage of the C1-O4 bond, (3) simultaneous proton abstraction from O2 atom by the deprotonated Asp247 and transfer of proton from the thiol group of Cys167 to C1 atom, and (4) generation of the product, MTRu-1-P); Pyrococcus horikoshii [Gogoi 2019]
- S-methyl-5-thio-alpha-D-ribose 1-phosphate = S-methyl-5-thio-D-ribulose 1-phosphate (proposed reaction mechanism probably including residue Asp240, overview); Bacillus subtilis [Saito 2007]
- S-methyl-5-thio-alpha-D-ribose 1-phosphate = S-methyl-5-thio-D-ribulose 1-phosphate (structure-function analysis and catalytic mechanism, overview. Two variants of isomerization mechanism are possible, the enediol and the hydride transfer mechanism, overview); Bacillus subtilis [Tamura 2008b]

Natural substrates and products:
- 5-Methylthio-5-deoxy-D-ribose 1-phosphate -> ? (enzyme in synthesis of methionine from 5'-S-methylthioadenosine); Rattus norvegicus, Klebsiella pneumoniae [Trackman 1983, Furfine 1988]
- 5-Methylthio-5-deoxy-D-ribose 1-phosphate -> ? (enzyme of the pathway of the conversion of methylthioribose-1-phosphate to methionine); Homo sapiens [Ghoda 1984]
- S-methyl-5-thio-alpha-D-ribose 1-phosphate -> S-methyl-5-thio-D-ribulose 1-phosphate; Homo sapiens, Bacillus subtilis [Kabuyama 2009, Templeton 2013, Mary 2012]
- S-methyl-5-thio-alpha-D-ribose 1-phosphate <=> S-methyl-5-thio-D-ribulose 1-phosphate; Bacillus subtilis, Bacillus subtilis 168, Pyrococcus horikoshii [Saito 2007, Gogoi 2019, Tamura 2008b]

Substrates and products:
- substrate MTR-1-P is synthesized from S-adenosyl-L-methionine through hydrolysis of the adenine base by HCl, and C1 of the ribose moiety is phosphorylated by ATP via MtnK, an MTR kinase. MTR-1-P isomerase is assayed in a coupling reaction with MtnB and MtnW, previously identified as MTRu-1-P dehydratase and 2,3-diketo-5-methylthiopentyl-1-phosphate enolase respectively. In this assay, the reaction product MTRu-1-P is converted to 2-hydroxy-3-keto-5-methylthiopentenyl-1-phosphate (HK-MTPenyl-1-P) by sequential reactions of MtnB and MtnW. NMR analysis of the MtnA reaction product, overview; Bacillus subtilis, Bacillus subtilis 168 [Saito 2007]
- 5-Methylthio-5-deoxy-D-ribose 1-phosphate -> 5-Methylthio-5-deoxy-D-ribulose 1-phosphate; Rattus norvegicus, Klebsiella pneumoniae, Homo sapiens, Saccharomyces cerevisiae [Trackman 1983, Furfine 1988, Ghoda 1984, Pirkov 2008]
- 5-Methylthio-5-deoxy-D-ribose 1-phosphate <=> 5-Methylthio-5-deoxy-D-ribulose 1-phosphate; Bacillus subtilis [Tamura 2008a]

Metals and ions:
- M1Pi does not require any metals to exhibit catalytic activity; Bacillus subtilis [Tamura 2008a]
- enzyme M1Pi does not require any metals to exhibit its catalytic activity; Bacillus subtilis [Tamura 2008b]
- the activity is not at all influenced by EDTA treatment, indicating that the Bacillus subtilis MTR-1-P isomerase does not require a metal ion for its catalysis; Bacillus subtilis [Saito 2007]

Activators (+):
- RhoA (MRDI is induced by RhoA and mediates RhoA-dependent cell invasion); Homo sapiens [Kabuyama 2009]

Inhibitors (-):
- RNAi (stable knockdown of MRDI is carried out in A-375 cells); Homo sapiens [Kabuyama 2009]

KM:
- Michaelis-Menten kinetics; Bacillus subtilis [Saito 2007]
- 0.138 mM for S-methyl-5-thio-alpha-D-ribose 1-phosphate (pH 8.1, 35°C); Bacillus subtilis [Saito 2007]

kcat:
- 13 s-1 for S-methyl-5-thio-alpha-D-ribose 1-phosphate (pH 8.1, 35°C); Bacillus subtilis [Saito 2007]

kcat/KM:
- 94.2 mM-1 s-1 for S-methyl-5-thio-alpha-D-ribose 1-phosphate (pH 8.1, 35°C); Bacillus subtilis [Saito 2007]

Specific activity:
- 0.3 µmol/min/mg; Klebsiella pneumoniae [Furfine 1988]

Function:
- enzyme structure and active site structure comparisons. The highly conserved residues at the active site, Cys160 and Asp240, are most likely to be involved in catalysis, structure-function analysis and catalytic mechanism, overview. Two variants of isomerization mechanism are possible, the enediol and the hydride transfer mechanism. M1Pi does not require any metals to exhibit its catalytic activity, which is analogous to the enzymes that proceed via a cis-enediol intermediate. On the other hand, NMR and mass spectrometry suggest the isomerase reaction of M1Pi in D2O proceeds without incorporation of deuterium from solvent into the product, resembling those measurements of xylose isomerase (XI), which adopts the hydride transfer mechanism, but which also requires two divalent cations such as Mg2+ or Mn2+. The hydrophobic interaction of the methylthio group includes the side chains of Pro54, Ala162, Ala166, and Thr167. The side chain of Asp240 is surrounded by the hydrophobic pocket formed by residues Thr96, Ala97, and Phe317, which are absolutely conserved in all M1Pis. This hydrophobic pocket appears to restrict the rotation of the Asp240 side chain, which may permit a favorable interaction with the substrate (or product). The pKa of Asp240 is likely to be increased, which might enable Asp240 to play a dual role as a proton donor/acceptor; Bacillus subtilis [Tamura 2008b]
- transition from an open to closed state creates a hydrophobic active site environment. The active-site pocket of M1Pi is optimized to follow a reaction mechanism via the formation of a cis-phosphoenolate intermediate, structural transition, overview; Pyrococcus horikoshii [Gogoi 2019]
- evolution (the enzyme is a member of the family PF01008. The open and closed states of the proteins belonging to the family PF01008 are usually demarcated by the degree of angle formed owing to the bend in the longest helix alpha5); Pyrococcus horikoshii [Gogoi 2019]
- metabolism (the enzyme is part of the methionine salvage pathway (MSP) is a metabolic pathway for recovery of the reduced sulfur in 5-methylthioribose (MTR), which is formed in the synthesis of polyamines, as methionine); Bacillus subtilis [Saito 2007]
- metabolism (the methionine salvage pathway (MSP) plays a crucial role in recycling a sulfhydryl derivative of the nucleoside. In MSP of Bacillus subtilis, the 5-methylthioribose 1-phosphate isomerase (M1Pi) catalyzes a conversion of 5-methylthioribose 1-phosphate (MTR-1-P) to 5-methylthioribulose 1-phosphate (MTRu-1-P)); Bacillus subtilis [Tamura 2008b]
- physiological function (MRDI is induced in metastatic cells by constitutive RhoA activation and promotes cell invasion); Homo sapiens [Kabuyama 2009]
- physiological function (enzyme MtnA of Bacillus subtilis catalyzes the isomerization of 5-methylthioribose 1-phosphate (MTR-1-P) to 5-methylthioribulose 1-phosphate (MTRu-1-P). The reaction is an isomerization of an aldose phosphate harboring a phosphate group on the hemiacetal group); Bacillus subtilis [Saito 2007]
- physiological function (in the methionine salvage pathway (MSP) of Bacillus subtilis, 5-methylthioribose 1-phosphate isomerase (M1Pi) catalyzes an interconversion of 5-methylthioribose 1-phosphate (MTR-1-P) and 5-methylthioribulose 1-phosphate (MTRu-1-P), classified as an aldose-ketose isomerase reaction); Bacillus subtilis [Tamura 2008b]

Expression:
- up-regulated (RhoA induces expression of MRDI); Homo sapiens [Kabuyama 2009]

Localisation:
- cytoplasm; Homo sapiens [Kabuyama 2009]
- cytosol; Saccharomyces cerevisiae [Pirkov 2008]
- nucleus; Homo sapiens [Kabuyama 2009]
- plasma membrane; Homo sapiens [Kabuyama 2009]

Source tissue:
- A-375 cell; Homo sapiens [Kabuyama 2009]
- colonic carcinoma cell (clone A has 5-methylthioribose-1-phosphate isomerase activity, clone D lacks this enzyme); Homo sapiens [Ghoda 1984]
- FOM71 cell; Homo sapiens [Kabuyama 2009]
- FOM78 cell; Homo sapiens [Kabuyama 2009]
- liver; Rattus norvegicus [Trackman 1983]
- melanocyte cell line; Homo sapiens [Kabuyama 2009]
- melanoma cell line; Homo sapiens [Kabuyama 2009]
- NHEM2493 cell; Homo sapiens [Kabuyama 2009]
- NHEM693 cell; Homo sapiens [Kabuyama 2009]
- WM-35 cell; Homo sapiens [Kabuyama 2009]

Variants:
- C168S (inactive mutant); Homo sapiens [Kabuyama 2009]
- D248A (inactive mutant); Homo sapiens [Kabuyama 2009]

Subunits:
- enzyme structure and active site structure comparisons, open/closed conformational transition of enzyme M1Pi. The structure of Bs-M1Pi shows that the active site is completely shielded from the solvent region. The substrate binding is likely to induce the large conformational changes of N- and C-terminal domains as well as the rearrangement of the hydrogen-bond network around the loops 93-98 and 290-294 to stabilize the closed state of the enzyme; Bacillus subtilis [Tamura 2008b]
- enzyme three-dimensional structure analysis and structure comparisons. The most visible difference between the open and closed conformation can be perceived in the position of the loop connecting the helices alpha3 and alpha4 of the NTD. In the open state, the loop is away from the active-site pocket, whereas in the closed state the loop moves toward the active-site pocket with a forward shift of about 24 A; Pyrococcus horikoshii [Gogoi 2019]
- dimer; Saccharomyces cerevisiae [Bumann 2004]
- dimer (x-ray crystallography); Bacillus subtilis [Tamura 2008a]
- homodimer (2 * 38900, detagged recombinant enzyme, SDS-PAGE); Bacillus subtilis [Saito 2007]
- homodimer (2 * 40000, about, recombinant enzyme, SDS-PAGE); Pyrococcus horikoshii [Gogoi 2019]

Molecular weight:
- 76000 Da (recombinant enzyme, gel filtration); Bacillus subtilis [Saito 2007]
- 80000 Da (about, recombinant enzyme, native PAGE); Pyrococcus horikoshii [Gogoi 2019]

pH optimum:
- 8 (assay at); Pyrococcus horikoshii [Gogoi 2019]
- 8.1; Bacillus subtilis [Saito 2007]

Temperature optimum:
- 35 °C; Bacillus subtilis [Saito 2007]

Crystal structure:
- cocrystallized with the substrate 5-methylthio-5-deoxy-D-ribose 1-phosphate, sitting drop vapour diffusion method, using 0.2 M K formate and 15% (w/v) polyethylene glycol 3350, at 20°C; Bacillus subtilis [Tamura 2008a]
- hanging drop vapor diffusion method, using 0.7 M sodium citrate and 100 mM imidazole, pH 8.0; Homo sapiens [Templeton 2013]
- in silico analysis of conserved residues and molecular modeling of structure. Residues of the enzymic activity of methylthioribose-1-phosphate isomerase that interact with the substrate are absolutely conserved. Residues essential for the hydrophobic stabilization of the substrate/product in the active site are conserved as well; Pyrococcus horikoshii [Gogoi 2016]
- purified enzyme in complex with product S-methyl-1-thio-D-ribulose 1-phosphate or a sulfate ion, sitting drop vapor diffusion method, mixing of 0.001 ml of 10 mg/ml protein in 50 mM Na HEPES, pH 7.4, and 1 mM EDTA, with or without 33 mM MTR-1-P, with 0.004-0.006 ml of reservoir solution containing 0.2 M K formate and 15% w/v PEG 3350, 20°C, X-ray diffraction structure determination and analysis at 2.4 A and 2.7 A resolution, respectively. The asymmetric unit contains two dimers for the MTRu-1-P-bound form, while one dimer is found in the asymmetric unit for the sulfate-bound form. Molecular replacement method using the crystal structure of Ypr118w (RCSB, PDB ID 1W2W) as a search model, and modeling; Bacillus subtilis [Tamura 2008b]
- purified recombinant enzyme in two different forms of crystals belonging to space groups P3221 and P1, that are obtained at 4°C and 20°C, respectively. The crystal belonging to space group P3221 grows in a microbatch-under-oil set up by mixing 0.002 ml of protein solution and 0.002 ml of 0.1 M sodium citrate tribasic dihydrate, pH 5.6, and 2.5 M 1,6-hexanediol. Initial crystals belonging to space group P1 are obtained by hanging-drop vapor-diffusion method, mixing of 0.003 ml of protein solution with 0.001 ml of resevoir solution containing 0.05 M ammonium acetate, 0.1 M Tris, pH 8.0, 16% PEG 10000 and 0.05 M sodium acetate, method optimization, X-ray diffraction structure determination analysis at 2.30-2.65 A resolution, molecular replacement method using the three-dimensional atomic coordinates of M1Pi from Archaeoglobus fulgidus (PDB ID 1T5O) as the search model, modeling; Pyrococcus horikoshii [Gogoi 2019]
- sitting-drop vapour-diffusion method; Saccharomyces cerevisiae [Bumann 2004]
- sitting-drop vapour-diffusion method. Crystals diffract to 2.5 A at 100 K using synchrotron radiation and belong to the tetragonal space group P4(1), with unit-cell parameters a = b = 69.2 A, c = 154.7 A; Bacillus subtilis [Tamura 2005]

Cloning:
- expressed in Escherichia coli; Bacillus subtilis [Tamura 2008a]
- gene mtnA, sequence comparisons and phylogenetic tree, recombinant expression of His6-tagged enzyme in Escherichia coli strain BL21(DE3); Bacillus subtilis [Saito 2007]
- into pCMV plasmid for expression in mammalian cells and into pMS356 plasmid for esxpression in Escherichia coli; Homo sapiens [Kabuyama 2009]
- Orf PH0702, sequence comparisons and phylogenetic tree, recombinant expression of His-tagged enzyme in Escherichia coli strain Rosetta(DE3); Pyrococcus horikoshii [Gogoi 2019]

Purification:
- by nickel-nitrilotriacetic acid affinity chromatography, the His-tag is removed by treatment with tobacco etch virus protease; Homo sapiens [Kabuyama 2009]
- recombinant His-tagged enzyme from Escherichia coli strain Rosetta(DE3) by nickel affinity chromatography, dialysis, and ultrafiltration; Pyrococcus horikoshii [Gogoi 2019]
- recombinant His6-tagged enzyme from Escherichia coli strain BL21(DE3) by nickel affinity chromatography, the tag is cleaved off by thrombin, followed by gel filtration; Bacillus subtilis [Saito 2007]

Application:
- brewing (in sake brewed with Mri1 deletion strains, dimethyl trisulfide precursor is hardly detected, and dimethyl trisulfide production after sake storage is greatly reduced. The components of brewed sake are almost the same between the mutant and parent strains); Saccharomyces cerevisiae [Ikeda 2018]

Names used:
- 5'-methylthioribose-1-phosphate isomerase; Saccharomyces cerevisiae, Homo sapiens [Pirkov 2008, Mary 2012]
- 5-methylthioribose 1-phosphate isomerase; Bacillus subtilis, Pyrococcus horikoshii [Tamura 2008a, Saito 2007, Gogoi 2019, Tamura 2008b]
- Bs-M1Pi; Bacillus subtilis [Tamura 2008b]
- M1Pi; Bacillus subtilis [Tamura 2008a, Tamura 2008b]
- methylthioribose-1-phosphate isomerase; Saccharomyces cerevisiae, Homo sapiens, Bacillus subtilis [Bumann 2004, Pirkov 2008, Kabuyama 2009, Templeton 2013]
- Meu1p; Saccharomyces cerevisiae [Pirkov 2008]
- MRDI; Homo sapiens [Templeton 2013]
- MRDI (mediator of Rho-dependent invasion); Homo sapiens [Kabuyama 2009]
- MRI1; Saccharomyces cerevisiae [Pirkov 2008, Ikeda 2018]
- Mri1p; Saccharomyces cerevisiae [Pirkov 2008]
- mtnA; Bacillus subtilis, Homo sapiens [Templeton 2013, Mary 2012, Saito 2007]
- MTR-1-P; Bacillus subtilis, Homo sapiens [Templeton 2013]
- MTR-1-P isomerase; Bacillus subtilis, Homo sapiens [Templeton 2013, Saito 2007]
- PH0702; Pyrococcus horikoshii [Gogoi 2016]
- PH0702 (locus name); Pyrococcus horikoshii [Gogoi 2019]
- PhM1Pi; Pyrococcus horikoshii [Gogoi 2019]
- Ypr118w; Saccharomyces cerevisiae [Bumann 2004]
- Ypr118wp; Saccharomyces cerevisiae [Pirkov 2008]

References:
[Trackman 1983] Trackman, P.C.; Abeles, R.H. Methionine synthesis from 5'-S-methylthioaenosine. Resolution of enzyme activities and identification of 1-phospho-5-S-methylthioribulose (1983), J. Biol. Chem., 258, 6717-6720.
[Furfine 1988] Furfine, E.S.; Abeles, R.H. Intermediates in the conversion of 5'-S-methylthioadenosine to methionine in Klebsiella pneumoniae (1988), J. Biol. Chem., 263, 9598-9606.
[Ghoda 1984] Ghoda, L.Y.; Savarese, T.M.; Dexter, D.L.; Parks, R.E.; Trackman, P.C.; Abeles, R.H. Characterization of a defect in the pathway for converting 5'-deoxy-5'-methylthioadenosine to methionine in a subline of a cultured heterogeneous human colon carcinoma (1984), J. Biol. Chem., 259, 6715-6719.
[Tamura 2005] Tamura, H.; Matsumura, H.; Inoue, T.; Ashida, H.; Saito, Y.; Yokota, A.; Kai, Y. Crystallization and preliminary X-ray analysis of methylthioribose-1-phosphate isomerase from Bacillus subtilis (2005), Acta Crystallogr. Sect. F, F61, 595-598.
[Bumann 2004] Bumann, M.; Djafarzadeh, S.; Oberholzer, A.E.; Bigler, P.; Altmann, M.; Trachsel, H.; Baumann, U. Crystal structure of yeast Ypr118w, a methylthioribose-1-phosphate isomerase related to regulatory eIF2B subunits (2004), J. Biol. Chem., 279, 37087-37094.
[Pirkov 2008] Pirkov, I.; Norbeck, J.; Gustafsson, L.; Albers, E. A complete inventory of all enzymes in the eukaryotic methionine salvage pathway (2008), FEBS J., 275, 4111-4120.
[Tamura 2008a] Tamura, H.; Saito, Y.; Ashida, H.; Inoue, T.; Kai, Y.; Yokota, A.; Matsumura, H. Crystal structure of 5-methylthioribose 1-phosphate isomerase product complex from Bacillus subtilis: implications for catalytic mechanism (2008), Protein Sci., 17, 126-135.
[Kabuyama 2009] Kabuyama, Y.; Litman, E.S.; Templeton, P.D.; Metzner, S.I.; Witze, E.S.; Argast, G.M.; Langer, S.J.; Polvinen, K.; Shellman, Y.; Chan, D.; Shabb, J.B.; Fitzpatrick, J.E.; Resing, K.A.; Sousa, M.C.; Ahn, N.G. A mediator of Rho-dependent invasion moonlights as a methionine salvage enzyme (2009), Mol. Cell. Proteomics, 8, 2308-2320.
[Templeton 2013] Templeton, P.D.; Litman, E.S.; Metzner, S.I.; Ahn, N.G.; Sousa, M.C. Structure of mediator of RhoA-dependent invasion (MRDI) explains its dual function as a metabolic enzyme and a mediator of cell invasion (2013), Biochemistry, 52, 5675-5684.
[Mary 2012] Mary, C.; Duek, P.; Salleron, L.; Tienz, P.; Bumann, D.; Bairoch, A.; Lane, L. Functional identification of APIP as human mtnB, a key enzyme in the methionine salvage pathway (2012), PLoS ONE, 7, e52877.
[Gogoi 2016] Gogoi, P.; Srivastava, A.; Jayaprakash, P.; Jeyakanthan, J.; Kanaujia, S.P. In silico analysis suggests that PH0702 and PH0208 encode for methylthioribose-1-phosphate isomerase and ribose-1,5-bisphosphate isomerase, respectively, rather than aIF2Bbeta and aIF2Bdelta (2016), Gene, 575, 118-126.
[Ikeda 2018] Ikeda, Y.; Isogai, A.; Moriyoshi, Y.; Kanda, R.; Iwashita, K.; Fujii, T. Construction of sake yeast with low production of dimethyl trisulfide precursor by a self-cloning method (2018), J. Biosci. Bioeng., 125, 419-424 .
[Saito 2007] Saito, Y.; Ashida, H.; Kojima, C.; Tamura, H.; Matsumura, H.; Kai, Y.; Yokota, A. Enzymatic characterization of 5-methylthioribose 1-phosphate isomerase from Bacillus subtilis (2007), Biosci. Biotechnol. Biochem., 71, 2021-2028 .
[Gogoi 2019] Gogoi, P.; Mordina, P.; Kanaujia, S.P. Structural insights into the catalytic mechanism of 5-methylthioribose 1-phosphate isomerase (2019), J. Struct. Biol., 205, 67-77 .
[Tamura 2008b] Tamura, H.; Saito, Y.; Ashida, H.; Inoue, T.; Kai, Y.; Yokota, A.; Matsumura, H. Crystal structure of 5-methylthioribose 1-phosphate isomerase product complex from Bacillus subtilis implications for catalytic mechanism (2008), Protein Sci., 17, 126-135 .